Compound: Cobalt-factor III
KEGG compound C17401

## Properties
* Formula: C43H46CoN4O16
* Exact mass: 933.2241
* Mol weight: 933.77

## Reactions
* Cobalt-sirohydrochlorin + S-Adenosyl-L-methionine <=> Cobalt-factor III + S-Adenosyl-L-homocysteine (R05808, EC 2.1.1.151)
* Cobalt-factor III <=> Cobalt-precorrin 3 (R08716)
* S-Adenosyl-L-methionine + Cobalt-factor III + Reduced acceptor <=> S-Adenosyl-L-homocysteine + Cobalt-precorrin 4 + Acceptor (R11580, EC 2.1.1.272)

## Pathways
* Porphyrin metabolism (map00860)
* Metabolic pathways (map01100)
* Biosynthesis of cofactors (map01240)

## Modules
* Cobalamin biosynthesis, anaerobic, uroporphyrinogen III => sirohydrochlorin => cobyrinate a,c-diamide (M00924)

## Cross-references
* PubChem: 96023754
